MARCHF6 (membrane-associated ring finger (C3HC4) 6)
Signalling relations curated in SPIKE. Organism: Homo sapiens.

- Interacts with: BAG6 (IP) [PMID 16713569]